One subsystem of Dikicioglu2018 - Genome-scale metabolic model of Saccharomyces cerevisiae including comprehensive iron metabolism network (BioModels MODEL1709260000), a genome-scale metabolic model of Saccharomyces cerevisiae S288C: 11 reactions and 11 genes.
The model assigns no subsystems; reactions are grouped by the KEGG pathway of their KEGG reaction, so a group may be only a fragment of its pathway.

1. cis-prenyltransferase step 01
   farnesyl diphosphate + isopentenyl diphosphate -> diphosphate + geranylgeranyl diphosphate  (lipid particle)
   Genes: RER2 or SRT1
   Evidence: PMID 12702274

2. hydroxymethylglutaryl CoA synthase
   acetoacetyl-CoA + acetyl-CoA + H2O -> 3-hydroxy-3-methylglutaryl-CoA + CoA + H+  (cytoplasm)
   Genes: ERG13

3. hydroxymethylglutaryl CoA reductase
   3-hydroxy-3-methylglutaryl-CoA + 2 H+ + 2 NADPH -> (R)-mevalonate + CoA + 2 NADP(+)  (cytoplasm)
   Genes: HMG2 or HMG1

4. mevalonate kinase (atp)
   (R)-mevalonate + ATP -> (R)-5-phosphomevalonic acid + ADP + H+  (cytoplasm)
   Genes: ERG12

5. phosphomevalonate kinase
   (R)-5-phosphomevalonic acid + ATP -> (R)-5-diphosphomevalonic acid + ADP  (cytoplasm)
   Genes: ERG8

6. mevalonate pyrophoshate decarboxylase
   (R)-5-diphosphomevalonic acid + ATP -> ADP + CO2 + isopentenyl diphosphate + phosphate  (cytoplasm)
   Genes: MVD1

7. dimethylallyltranstransferase
   isopentenyl diphosphate + prenyl diphosphate -> diphosphate + geranyl diphosphate  (cytoplasm)
   Genes: ERG20

8. geranyltranstransferase
   geranyl diphosphate + isopentenyl diphosphate -> farnesyl diphosphate + diphosphate  (cytoplasm)
   Genes: ERG20

9. farnesyltranstransferase
   farnesyl diphosphate + isopentenyl diphosphate -> geranylgeranyl diphosphate + diphosphate  (cytoplasm)
   Genes: BTS1
   Evidence: PMID 7665600

10. isopentenyl-diphosphate D-isomerase
   isopentenyl diphosphate <-> prenyl diphosphate  (cytoplasm)
   Genes: IDI1

11. hydroxymethylglutaryl CoA synthase
   acetoacetyl-CoA + acetyl-CoA + H2O -> 3-hydroxy-3-methylglutaryl-CoA + CoA + H+  (mitochondrion)
   Genes: ERG13

Subsystem: Terpenoid backbone biosynthesis